cdc25b (ZFIN:ZDB-GENE-000330-5)
Organism: Danio rerio
Type: Gene Ontology causal activity model

Annotated activities:
- cdc25b acts causally upstream of or within regulation of mitotic cell cycle, embryonic [PMID 19063878]
- cdc25b acts causally upstream of or within regulation of G2/M transition of mitotic cell cycle [PMID 22986406]
- cdc25b acts causally upstream of or within positive regulation of mitotic cell cycle [PMID 24478331]